Compound: Mephobarbital
KEGG compound C07829

Properties:
- Formula: C13H14N2O3
- Exact mass: 246.1004
- Mol weight: 246.2619

Comment:
- Same as: D00700

Cross-references:
- CAS: 115-38-8
- PubChem: 10031
- ChEBI: 6758
- NIKKAJI: J2.468F
